A human disease entry

[Genes]
RNF125 (ring finger protein 125)

[Pathways]
RIG-I-like receptor signaling pathway (hsa04622)

[Networks]
RLR signaling (nt06519)

Name of this disease: Tenorio syndrome
KEGG disease H01806
Category: Congenital malformation

Tenorio syndrome is a overgrowth syndrome characterized by overgrowth, macrocephaly, intellectual disability, mild hydrocephaly, hypoglycemia, and inflammatory diseases resembling Sjogren's syndrome. Mutations in RNF125, encoding an E3 ubiquitin ligase, have been found from patients. It have been demonstrated that mutations in RNF125 result in a loss of function of RNF125 and dysregulation of the RIG-I-IPS1, PI3K-AKT, and interferon pathways.

[Classification]
Human diseases in ICD-11 classification > 20 Developmental anomalies > Multiple developmental anomalies or syndromes > LD2C  Overgrowth syndromes
Pathway-based classification of diseases > Immune system > nt06519  RLR signaling

[Cross-references]
ICD-11: LD2C
OMIM: 616260

[References]
Tenorio J et al. A new overgrowth syndrome is due to mutations in RNF125. Hum Mutat 35:1436-41 (2014) doi:10.1002/humu.22689
